Organism: Pseudomonas aeruginosa PAO1
Location: Cytoplasmic
General function: metabolic process
Specific function: oxidoreductase activity

Gene Ontology
Function: oxidoreductase activity
Process: metabolic process

Protein: probable short-chain dehydrogenase (PA0658)